Relations of Homo sapiens R'C(R)SH in HumanCyc, through Pathway Commons
These relations were computed from reaction records, so a cited paper may support only one of the underlying steps.

R'C(R)SH is used to produce R'C(R)S-S(R)CR'; hydrogen peroxide.